MNXR114479: isatin amidohydrolase

Reaction: isatin (MNXM11905) + H2O (WATER) = isatinate (MNXM11906) + H(+) (MNXM1)
Mass and charge balanced.
EC numbers: 3.5.2.20 (isatin hydrolase)

The same reaction in each source database:
- KEGG R11181 (isatin amidohydrolase): Isatin + H2O <=> Isatinate
- MetaCyc RXN-3944: isatin + H2O => H+ + isatinate
- Rhea 43232: isatin + H2O = isatinate + H(+)
- ModelSEED rxn23882 (RXN-3944.c): H2O + Isatin = H+ + alpha-aminophenyl glyoxylate
